MNXR156776: Exchange of GluAsnLeu

Reaction: Glutaminyl-Asparaginyl-Leucine (MNXM744714) [side 1] = Glutaminyl-Asparaginyl-Leucine (MNXM744714) [side 2]
Mass and charge balanced. Transport between compartments.
Compounds:
- Glutaminyl-Asparaginyl-Leucine (MNXM744714; biggM:gluasnleu), C15H25N4O7, charge -1, SMILES CC(C)C[C@@H](NC(=O)[C@H](CC(N)=O)NC(=O)[C@H](N)CCC(=O)[O-])C(=O)O

The same reaction in each source database:
- BiGG EX_gluasnleu_e (Exchange of GluAsnLeu): Glutaminyl-Asparaginyl-Leucine [model boundary] = Glutaminyl-Asparaginyl-Leucine [extracellular]
